Pathway figure: Induction of Apoptosis Coupled to Endoplasmic Reticulum Stress in Human Prostate Cancer Cells by n-butylidenephthalide
Paper: Induction of Apoptosis Coupled to Endoplasmic Reticulum Stress in Human Prostate Cancer Cells by n-butylidenephthalide. Sheng-Chun Chiu, et al. PLoS One. 2012;7(3):e33742. PMC3314677, Figure 9
Possible Homo sapiens genes, matched automatically to the figure's text: GSK3B, CCND1, CDK2, TRAF2, CASP8, CASP3, BAX

Caption: BP induces apoptosis in human prostate cancer cells through multiple apoptotic pathways, including G0/G1 phase cell cycle arrest, death receptor pathway and ER stress-dependent pathway.
